C15812 (cpd14548) in ModelSEED biochemistry

formula C4H6N2O2R2S2, charge 0, mass 0.0; SMILES *NC(=O)[C@H](CSS)NC(*)=O

Synonyms: DsrE-Persulfides; ENZYME-S-SULFANYLCYSTEINE; L-Cysteine-Desulfurase-persulfide; MOCS3-S-sulfanylcysteine; RhD-Persulfides; SoxY-S-Thiocysteine; TUM1-S-sulfanylcysteine; Thiamine biosynthesis intermediate 3

KEGG C15812; MetaCyc DsrE-Persulfides, ENZYME-S-SULFANYLCYSTEINE, L-Cysteine-Desulfurase-persulfide

Formed in:
- L-Cysteine + C15811 <=> L-Alanine + C15812 (rxn07292, EC 2.8.1.7)
- L-Cysteine + L-Cysteine-Desulfurases <=> L-Alanine + C15812 (rxn42413)
- H2O + SoxY-Thiocysteine-Sulfate <=> Sulfate + H+ + C15812 (rxn42821, EC 3.1.6.20)
- Mercaptopyruvate + L-Cysteine-Desulfurases <=> Pyruvate + C15812 (rxn44822)
- L-Cysteine + Sulfur-Carrier-Proteins-ThiI <=> L-Alanine + C15812 (rxn45692)
- L-Cysteine-Desulfurases + Perthiols <=> C15812 + Thiols (rxn48102)
Consumed in:
- C15812 + C15813 <=> C15814 (rxn07293)
- ATP + H+ + tRNA uridine + C15812 <=> PPi + AMP + C15811 + tRNA containing s2U (rxn14132, EC 2.8.1.4)
- ATP + H+ + C15812 + 16S-rRNA-uracil1498 + 2 Reduced-ferredoxins <=> PPi + AMP + 2 Oxidized-ferredoxins + Sulfur-Carrier-Proteins-ThiI + tRNA-4-thiouridine (rxn40986, EC 2.8.1.4)
- ATP + C15812 + Donor-H2 + tRNA-containing-5-taurinomethyluridine <=> PPi + AMP + H+ + Acceptor + L-Cysteine-Desulfurases + tRNA-with-5-taurinomethyl-2-thiouridine (rxn41889, EC 2.8.1.14)
- C15812 + Unsulfurated-Sulfur-Acceptors <=> L-Cysteine-Desulfurases + Sulfurated-Sulfur-Acceptors (rxn42862)
- C15812 + Red-Thioredoxin <=> H2S + L-Cysteine-Desulfurases + Ox-Thioredoxin (rxn42982)
- C15812 <=> L-Cysteine-Desulfurases (rxn43454)
- C15812 + Adenylated-ThiS-Proteins + 2 Reduced-ferredoxins <=> AMP + 2 Oxidized-ferredoxins + Sulfur-Carrier-Proteins-ThiI + Thiocarboxyadenylated-ThiS-Proteins (rxn43837)
- C15812 + Adenylated-ThiS-Proteins + Donor-H2 <=> AMP + H+ + Acceptor + L-Cysteine-Desulfurases + Thiocarboxyadenylated-ThiS-Proteins (rxn44355, EC 2.8.1.M3)
- H2S2O3 + C15812 + 2 Cytochromes-C-Oxidized <=> 2 H+ + 2 Cytochromes-C-Reduced + SoxY-Thiocysteine-S-Sulfate (rxn44982, EC 2.8.5.2)
- C15812 + TusE-L-cysteine <=> L-Cysteine-Desulfurases + TusE-S-sulfanylcysteine (rxn45270)
- ATP + C15812 + 5-carbo-me-ami-me-ur-34-tRNALeu + Donor-H2 <=> PPi + AMP + H+ + Acceptor + L-Cysteine-Desulfurases + tRNA-containing-5-CarbMeAminome-2-ThioU (rxn45702)
- ATP + H+ + C15812 + 16S-rRNA-cytidine1402 + 2 Reduced-ferredoxins <=> PPi + AMP + L-Cysteine-Desulfurases + 2 Oxidized-ferredoxins + 2-Thiocytosine-32-In-tRNAs (rxn45984, EC 2.8.1.M2)
- C15812 + DsrC-L-Cysteine <=> DsrC-persulfides + L-Cysteine-Desulfurases (rxn46269)
- C15812 + Donor-H2 + SAMP-C-Terminal-adenylate <=> AMP + H+ + Acceptor + PROT-CYS + SAMP-C-Terminal-thiol (rxn46477)
- C15812 + Carboxyadenylated-MPT-synthases + Donor-H2 <=> AMP + H+ + Acceptor + L-Cysteine-Desulfurases + Thiocarboxylated-MPT-synthases (rxn47008, EC 2.8.1.11)
- ATP + C15812 + Donor-H2 + tRNA-uridine34 <=> PPi + AMP + H+ + Acceptor + PROT-CYS + tRNA-2-thiouridine34 (rxn48300)
- C15812 <=> Persulfurated-L-cysteine-desulfurases (rxn57219)
- C15812 + Adenylated-ThiS-Proteins + 2 Reduced-ferredoxins <=> AMP + 2 Oxidized-ferredoxins + Sulfur-Carrier-Proteins-ThiI + a thiocarboxylated-[ThiS sulfur-carrier protein] (rxn57605)
- C15812 + Adenylated-ThiS-Proteins + Donor-H2 <=> AMP + 2 H+ + Acceptor + L-Cysteine-Desulfurases + a thiocarboxylated-[ThiS sulfur-carrier protein] (rxn57872)